[2-(trimethylamino)ethyl]phosphonate,2-oxoglutarate:oxygen oxidoreductase (1R-hydroxylating)
KEGG reaction R12615

## Equation
[2-(Trimethylamino)ethyl]phosphonate + 2-Oxoglutarate + Oxygen <=> [(1R)-1-Hydroxy-2-(trimethylamino)ethyl]phosphonate + Succinate + CO2

## Compounds
Oxygen (C00007, O2)
CO2 (C00011, CO2)
2-Oxoglutarate (C00026, C5H6O5)
Succinate (C00042, C4H6O4)
[(1R)-1-Hydroxy-2-(trimethylamino)ethyl]phosphonate (C22271)
[2-(Trimethylamino)ethyl]phosphonate (C22281)

## Enzymes
[2-(trimethylamino)ethyl]phosphonate dioxygenase (EC 1.14.11.72)
